MNXR169950: reaction in the MetaNetX namespace

Reaction: 2 GMP (MNXM1101285) + 2 H(+) (MNXM1) = 3',3'-c-di-GMP (MNXM731193) + 2 H2O (WATER)
Mass and charge balanced.

The same reaction in each source database:
- Rhea 52928: 3',3'-c-di-GMP + 2 H2O = 2 GMP + 2 H(+)
